Organism: Yersinia pseudotuberculosis serotype O:3 (strain YPIII)

Sub-pathway: N-acetyl-alpha-D-glucosamine 1-phosphate from alpha-D-glucosamine 6-phosphate (route II)
Step 2 of 2: Bifunctional protein GlmU, gene glmU (YPK_4228), UniProt B1JRN4, EC 2.7.7.23, 2.3.1.157
  alpha-D-glucosamine 1-phosphate + acetyl-CoA = N-acetyl-alpha-D-glucosamine 1-phosphate + CoA + H(+) [RHEA:13725]
  N-acetyl-alpha-D-glucosamine 1-phosphate + UTP + H(+) = UDP-N-acetyl-alpha-D-glucosamine + diphosphate [RHEA:13509]
  Cofactors: Mg(2+)
  Location: Cytoplasm
  Function: Catalyzes the last two sequential reactions in the de novo biosynthetic pathway for UDP-N-acetylglucosamine (UDP-GlcNAc). The C-terminal domain catalyzes the transfer of acetyl group from acetyl coenzyme A to glucosamine-1-phosphate (GlcN-1-P) to produce N-acetylglucosamine-1-phosphate (GlcNAc-1-P), which is converted into UDP-GlcNAc by the transfer of uridine 5-monophosphate (from uridine 5-triphosphate), a reaction catalyzed by the N-terminal domain.
  Evidence for the pathway: by sequence model

Sub-pathway: UDP-N-acetyl-alpha-D-glucosamine from N-acetyl-alpha-D-glucosamine 1-phosphate
Step 1 of 1: Bifunctional protein GlmU, gene glmU (YPK_4228), UniProt B1JRN4, EC 2.7.7.23, 2.3.1.157
  alpha-D-glucosamine 1-phosphate + acetyl-CoA = N-acetyl-alpha-D-glucosamine 1-phosphate + CoA + H(+) [RHEA:13725]
  N-acetyl-alpha-D-glucosamine 1-phosphate + UTP + H(+) = UDP-N-acetyl-alpha-D-glucosamine + diphosphate [RHEA:13509]
  Cofactors: Mg(2+)
  Location: Cytoplasm
  Evidence for the pathway: by sequence model

Pathway: UDP-N-acetyl-alpha-D-glucosamine biosynthesis (nucleotide-sugar biosynthesis) in Yersinia pseudotuberculosis serotype O:3 (strain YPIII).
